N-(4-(4-chlorobenzyloxy)pyridin-2-yl)-2-(2,6-difluorophenyl)acetamide
organism not stated, Comparative Toxicogenomics Database, MeSH C583787

N-(4-(4-chlorobenzyloxy)pyridin-2-yl)-2-(2,6-difluorophenyl)acetamide results in decreased activity of protein:
- INPPL1 (PMID 23434638)

Effects on cell and tissue processes:
- N-(4-(4-chlorobenzyloxy)pyridin-2-yl)-2-(2,6-difluorophenyl)acetamide results in increased insulin receptor signaling pathway (PMID 23434638)
- N-(4-(4-chlorobenzyloxy)pyridin-2-yl)-2-(2,6-difluorophenyl)acetamide results in increased regulation of protein kinase B signaling (PMID 23434638)
